RHEA:28402: lipopolysaccharide heptosyltransferase I

Enzyme classification: EC 2.4.99.23, lipopolysaccharide heptosyltransferase I
Equation: alpha-Kdo-(2->4)-alpha-Kdo-(2->6)-lipid A (E. coli) + ADP-L-glycero-beta-D-manno-heptose = L-alpha-D-Hep-(1->5)-[alpha-Kdo-(2->4)]-alpha-Kdo-(2->6)-lipid A (E. coli) + ADP + H(+)
Left side:
- alpha-Kdo-(2->4)-alpha-Kdo-(2->6)-lipid A (E. coli) [(Kdo)2-lipid A(6−) (E. coli)]: CHEBI:58540; formula C110H196N2O39P2, charge -6; SMILES CCCCCCCCCCCCCC(=O)O[C@H](CCCCCCCCCCC)CC(=O)O[C@@H]1[C@@H](NC(=O)C[C@@H](CCCCCCCCCCC)OC(=O)CCCCCCCCCCC)[C@H](OC[C@H]2O[C@H](OP(=O)([O-])[O-])[C@H](NC(=O)C[C@H](O)CCCCCCCCCCC)[C@@H](OC(=O)C[C@H](O)CCCCCCCCCCC)[C@@H]2O)O[C@H](CO[C@]2(C(=O)[O-])C[C@@H](O[C@]3(C(=O)[O-])C[C@@H](O)[C@@H](O)[C@@H]([C@H](O)CO)O3)[C@@H](O)[C@@H]([C@H](O)CO)O2)[C@H]1OP(=O)([O-])[O-]
- ADP-L-glycero-beta-D-manno-heptose [ADP-L-glycero-β-D-manno-heptose(2−)]: CHEBI:61506; formula C17H25N5O16P2, charge -2; SMILES Nc1ncnc2c1ncn2[C@@H]1O[C@H](COP(=O)([O-])OP(=O)([O-])O[C@@H]2O[C@H]([C@@H](O)CO)[C@@H](O)[C@H](O)[C@@H]2O)[C@@H](O)[C@H]1O
Right side:
- L-alpha-D-Hep-(1->5)-[alpha-Kdo-(2->4)]-alpha-Kdo-(2->6)-lipid A (E. coli) [heptosyl-(KDO)2-lipid A(6−)]: CHEBI:61502; formula C117H208N2O45P2, charge -6; SMILES CCCCCCCCCCCCCC(=O)O[C@H](CCCCCCCCCCC)CC(=O)O[C@@H]1[C@@H](NC(=O)C[C@@H](CCCCCCCCCCC)OC(=O)CCCCCCCCCCC)[C@H](OC[C@H]2O[C@H](OP(=O)([O-])[O-])[C@H](NC(=O)C[C@H](O)CCCCCCCCCCC)[C@@H](OC(=O)C[C@H](O)CCCCCCCCCCC)[C@@H]2O)O[C@H](CO[C@]2(C(=O)[O-])C[C@@H](O[C@]3(C(=O)[O-])C[C@@H](O)[C@@H](O)[C@@H]([C@H](O)CO)O3)[C@@H](O[C@H]3O[C@H]([C@@H](O)CO)[C@@H](O)[C@H](O)[C@@H]3O)[C@@H]([C@H](O)CO)O2)[C@H]1OP(=O)([O-])[O-]
- ADP [ADP(3−)]: CHEBI:456216; formula C10H12N5O10P2, charge -3; SMILES Nc1ncnc2c1ncn2[C@@H]1O[C@H](COP(=O)([O-])OP(=O)([O-])[O-])[C@@H](O)[C@H]1O
- H(+) [hydron]: CHEBI:15378; formula H, charge 1; SMILES [H+]
Reaction SMILES (left to right): CCCCCCCCCCCCCC(=O)O[C@H](CCCCCCCCCCC)CC(=O)O[C@@H]1[C@@H](NC(=O)C[C@@H](CCCCCCCCCCC)OC(=O)CCCCCCCCCCC)[C@H](OC[C@H]2O[C@H](OP(=O)([O-])[O-])[C@H](NC(=O)C[C@H](O)CCCCCCCCCCC)[C@@H](OC(=O)C[C@H](O)CCCCCCCCCCC)[C@@H]2O)O[C@H](CO[C@]2(C(=O)[O-])C[C@@H](O[C@]3(C(=O)[O-])C[C@@H](O)[C@@H](O)[C@@H]([C@H](O)CO)O3)[C@@H](O)[C@@H]([C@H](O)CO)O2)[C@H]1OP(=O)([O-])[O-].[H][C@]1([C@@H](O)CO)O[C@@H](OP(=O)([O-])OP(=O)([O-])OC[C@H]2O[C@@H](N3C=NC4=C(N)N=CN=C43)[C@H](O)[C@@H]2O)[C@@H](O)[C@@H](O)[C@@H]1O>>[H][C@]1([C@H](O)CO)O[C@@](O[C@@H]2C[C@](OC[C@H]3O[C@@H](OC[C@H]4O[C@H](OP(=O)([O-])[O-])[C@H](NC(=O)C[C@H](O)CCCCCCCCCCC)[C@@H](OC(=O)C[C@H](O)CCCCCCCCCCC)[C@@H]4O)[C@H](NC(=O)C[C@@H](CCCCCCCCCCC)OC(=O)CCCCCCCCCCC)[C@@H](OC(=O)C[C@@H](CCCCCCCCCCC)OC(=O)CCCCCCCCCCCCC)[C@@H]3OP(=O)([O-])[O-])(C(=O)[O-])O[C@]([H])([C@H](O)CO)[C@@H]2O[C@H]2O[C@H]([C@@H](O)CO)[C@@H](O)[C@H](O)[C@@H]2O)(C(=O)[O-])C[C@@H](O)[C@H]1O.NC1=NC=NC2=C1N=CN2[C@@H]1O[C@H](COP(=O)([O-])OP(=O)([O-])[O-])[C@@H](O)[C@H]1O.[H+]
Status: approved, chemically balanced.
Cross-references: EcoCyc RXN0-5118; MetaCyc RXN0-5118
Specific form of: an alpha-Kdo-(2->4)-alpha-Kdo-(2->6)-lipid A + ADP-L-glycero-beta-D-manno-heptose = an L-alpha-D-Hep-(1->5)-[alpha-Kdo-(2->4)]-alpha-Kdo-(2->6)-lipid A + ADP + H(+) (RHEA:74067)

Enzymes curated in Swiss-Prot (2 proteins, 2 organisms):
- Escherichia coli (strain K12): waaC, Lipopolysaccharide heptosyltransferase 1 (P24173; experimental; PMID:11054112, PMID:11717579, PMID:9446588)
- Escherichia coli O18:K1:H7 (strain RS218 / NMEC): waaC, Lipopolysaccharide heptosyltransferase 1 (P0DX54; experimental; PMID:16963083)

Literature: PMID:16963083, PMID:11717579, PMID:9446588
